Pathway: L-methionine biosynthesis via salvage pathway
Organism: Prochlorococcus marinus (strain MIT 9313)

Class: Amino-acid biosynthesis

Sub-pathway: L-methionine from S-methyl-5-thio-alpha-D-ribose 1-phosphate
Step 3 of 6: Enolase-phosphatase E1, gene mtnC (PMT_0184), UniProt Q7V8Y7, EC 3.1.3.77
  5-methylsulfanyl-2,3-dioxopentyl phosphate + H2O = 1,2-dihydroxy-5-(methylsulfanyl)pent-1-en-3-one + phosphate [RHEA:21700]
  Cofactors: Mg(2+)
  Function: Bifunctional enzyme that catalyzes the enolization of 2,3-diketo-5-methylthiopentyl-1-phosphate (DK-MTP-1-P) into the intermediate 2-hydroxy-3-keto-5-methylthiopentenyl-1-phosphate (HK-MTPenyl-1-P), which is then dephosphorylated to form the acireductone 1,2-dihydroxy-3-keto-5-methylthiopentene (DHK-MTPene).
  Evidence for the pathway: by sequence model
Step 4 of 6: Enolase-phosphatase E1, gene mtnC (PMT_0184), UniProt Q7V8Y7, EC 3.1.3.77
  5-methylsulfanyl-2,3-dioxopentyl phosphate + H2O = 1,2-dihydroxy-5-(methylsulfanyl)pent-1-en-3-one + phosphate [RHEA:21700]
  Cofactors: Mg(2+)
  Evidence for the pathway: by sequence model
Step 5 of 6: Acireductone dioxygenase, gene mtnD (PMT_0197), UniProt Q7V8X5, EC 1.13.11.54, 1.13.11.53
  1,2-dihydroxy-5-(methylsulfanyl)pent-1-en-3-one + O2 = 3-(methylsulfanyl)propanoate + CO + formate + 2 H(+) [RHEA:14161]
  1,2-dihydroxy-5-(methylsulfanyl)pent-1-en-3-one + O2 = 4-methylsulfanyl-2-oxobutanoate + formate + 2 H(+) [RHEA:24504]
  Cofactors: Fe(2+), Ni(2+)
  Evidence for the pathway: by sequence model
